# UDP-alpha-D-glucose:1,2-diacyl-sn-glycerol 3-beta-D-glucosyltransferase
KEGG reaction R02689

[Equation]
UDP-glucose + 1,2-Diacyl-sn-glycerol <=> UDP + 3-D-Glucosyl-1,2-diacylglycerol

[Compounds]
  UDP (C00015, C9H14N2O12P2)
  UDP-glucose (C00029, C15H24N2O17P2)
  1,2-Diacyl-sn-glycerol (C00641, C5H6O5R2)
  3-D-Glucosyl-1,2-diacylglycerol (C04046, C11H16O10R2)

[Substrate-product pairs]
  UDP / UDP-glucose (RC00005)
  1,2-Diacyl-sn-glycerol / 3-D-Glucosyl-1,2-diacylglycerol (RC00059)

[Pathways]
  Glycerolipid metabolism (map00561)
  Metabolic pathways (map01100)

[Enzymes]
  diglucosyl diacylglycerol synthase (1,6-linking) (EC 2.4.1.315)
  monoglucosyldiacylglycerol synthase (EC 2.4.1.336)

[Orthologs]
  processive 1,2-diacylglycerol beta-glucosyltransferase (ugtP, K03429)
  1,2-diacylglycerol 3-beta-glucosyltransferase (mgdA, K19003)
  processive 1,2-diacylglycerol beta-glycosyltransferase (K19004)

[Comment]
  Same as: R12898

[Cross-references]
  RHEA: 17288
